Adgrl4
Organism: Mus musculus
Protein name: Adhesion G protein-coupled receptor L4

Ligands in cell-cell communication lists:
- Edn1 (Endothelin-1): listed by Cain 2020, OmniPath ligrecextra; PMID 32196115